2-Propylmalate + CoA <=> 2-Oxopentanoic acid + Acetyl-CoA + H2O
KEGG reaction R05063

Equation
2-Propylmalate + CoA <=> 2-Oxopentanoic acid + Acetyl-CoA + H2O

Compounds
- H2O (C00001, H2O)
- CoA (C00010, C21H36N7O16P3S)
- Acetyl-CoA (C00024, C23H38N7O17P3S)
- 2-Propylmalate (C05994, C7H12O5)
- 2-Oxopentanoic acid (C06255, C5H8O3)

Substrate-product pairs
- CoA / Acetyl-CoA (RC00004)
- 2-Propylmalate / 2-Oxopentanoic acid (RC00067)
- Acetyl-CoA / 2-Propylmalate (RC02754)

Pathways
- Pyruvate metabolism (map00620)

Enzymes
- (EC 4.1.3.-)
